Apba2 (MGI:MGI:1261791)
GO-CAM causal activity model. Organism: Mus musculus.

Annotated activities:
- Apba2 acts causally upstream of or within locomotory behavior [PMID 17167098]
- Apba2 acts causally upstream of or within in utero embryonic development [PMID 17167098]
- Apba2 acts causally upstream of or within multicellular organism growth [PMID 17167098]
- Apba2 acts causally upstream of or within regulation of gene expression (occurs in neuron; input Apbb2) [PMID 17167098]
- Apba2 acts causally upstream of or within regulation of gene expression (occurs in neuron; input Stxbp1) [PMID 17167098]
- Apba2 acts causally upstream of or within chemical synaptic transmission (occurs in central nervous system) [PMID 17167098]
- Apba2 acts causally upstream of or within regulation of gene expression (occurs in neuron; input Apbb3) [PMID 17167098]
- Apba2 acts causally upstream of or within regulation of gene expression (occurs in neuron; input Gria1) [PMID 17167098]
- Apba2 acts causally upstream of or within regulation of gene expression (occurs in neuron; input Apbb1) [PMID 17167098]
- Apba2 has protein binding; input Necab3 [PMID 10833507]